A pathway in Caenorhabditis elegans.

Steps of the pathway (the order is not curated; it follows the arrows of the diagram):
1. [Fatty Acid Synthesis] leads to Fatty acyl CoA (dashed line)
2. Fatty acyl CoA + Dihydroxyacetone phosphate leads to acyldihydroxyacetonephosphate (catalysed by (acl-7, ads-1))
3. acyldihydroxyacetonephosphate leads to Lysophosphatic Acid (catalysed by AYR1)
4. Lysophosphatic Acid leads to Phosphatic acid (catalysed by (acl-2, acl-11, AGPAT4, AGPAT2, AGPAT3))
5. Phosphatic acid leads to Diacylglycerol (catalysed by (F53C3.13 (plpp-1.1), PPAP2B, PPAP2C))
6. Diacylglycerol + Fatty Acyl CoA leads to Triacylglycerol (catalysed by (Y53G8B.2, DGAT1))
7. Dihydroxyacetonephosphate leads to Glycerol-3-phosphate (catalysed by K11H3.1 (gpdh-2))
8. Glycerol-3-phosphate leads to Lysophosphatic Acid
9. Glycerol leads to Glycerol-3-phosphate (catalysed by (GK2, R11F4.1))
10. [Fatty Acid Synthesis] leads to Fatty Acyl CoA (dashed line)
11. Fatty Acyl CoA leads to Lysophosphatic Acid (catalysed by acl-6)
12. [Degradation Path] leads to Monoacylglycerol (catalysed by (C05D11.7 (atgl-1), C46C11.1 (hosl-1), LPL, LIPC, lipase (lipl-1)); dashed line)
13. Monoacylglycerol leads to Diacylglycerol (catalysed by (gly-20, MGAT3, gly-14))

Gene products (14): acl-2, atgl-1, gly-20, hosl-1, acl-11, acl-7, plpp-1.1, gly-14, ads-1, acl-6, Y53G8B.2, lipl-1, gpdh-2, R11F4.1

Small molecules: Monoacylglycerol, acyldihydroxyacetonephosphate, Glycerol (ChEBI 17754), Glycerol-3-phosphate (ChEBI 15978), Triacylglycerol (ChEBI 17855), Lysophosphatic Acid, Dihydroxyacetone phosphate (ChEBI 16108), Fatty Acyl CoA, Fatty acyl CoA, Dihydroxyacetonephosphate (ChEBI 16108), Phosphatic acid, Diacylglycerol

Pathway name: Triacylglyceride synthesis
Caenorhabditis elegans pathway, WikiPathways WP212
Classified as: triacylglycerol biosynthetic pathway

Most fats within this species are stored as triglycerides (TGs). TGs are composed out of a glycerol backbone, connecting three fatty acid chains.

Created by Magali Jaillard, Marijke Vermeer, Michiel Adrieans, Ron Schormans and Chris Evelo

Linked pathways: Fatty Acid Synthesis; Degradation Path
References:
- Barros AG et al. (2012) Analyses of C. elegans fat metabolic pathways. Methods Cell Biol. PMID 22226531
- Srinivasan S (2015) Regulation of body fat in Caenorhabditis elegans. Annu Rev Physiol. PMID 25340962